Fanconi anemia (FA) DNA damage repair pathway
The Fanconi anemia DNA damage repair pathway in the spotlight for germline predisposition to colorectal cancer. Clara Esteban-Jurado, et al. Eur J Hum Genet. 2016 Oct;24(10):1501-1505. PMC5027689, F1

The Fanconi anemia (FA) DNA damage repair pathway. Genes linked to colorectal cancer (CRC) predisposition by the present report and previous evidence are shaded in gray (adapted from KEGG database, http://www.genome.jp/kegg/pathway.html).

Possible Homo sapiens genes, matched automatically to the figure's text: FANCM, FAAP24, ATRIP, CLK2, ATR, MUS81, EME1, EME2, FANCB, SLX4, FAAP100, FANCA, FANCI, FANCL, FANCC, FANCD2, FANCE, FANCG, BLM, UBE2T, FANCF, POLN, BRCA2, POLI, POLK, MLH1, PMS2
